MNXR198985: L-serine--[L-seryl-carrier protein] ligase

Reaction: diphosphate + (L-Seryl)adenylate = H(+) + ATP + L-serine
Mass and charge balanced.
Compounds:
- diphosphate (MNXM11; chebi:33019), HO7P2, charge -3, SMILES [H]OP(=O)([O-])OP(=O)([O-])[O-]
- (L-Seryl)adenylate (MNXM726942; chebi:286), C13H19N6O9P, charge 0, SMILES NC1=NC=NC2=C1N=CN2[C@@H]1O[C@H](COP(=O)(O)OC(=O)[C@H](N)CO)[C@@H](O)[C@H]1O
- H(+) (MNXM1; mnx:PROTON), H, charge 1, SMILES [H+]
- ATP (MNXM3; chebi:30616), C10H12N5O13P3, charge -4, SMILES NC1=NC=NC2=C1N=CN2[C@@H]1O[C@H](COP(=O)([O-])OP(=O)([O-])OP(=O)([O-])[O-])[C@@H](O)[C@H]1O
- L-serine (MNXM737787; chebi:33384), C3H7NO3, charge 0, SMILES [NH3+][C@@H](CO)C(=O)[O-]
EC numbers: 6.2.1.72 (L-serine--[L-seryl-carrier protein] ligase)

The same reaction in each source database:
- KEGG R12779: ATP + L-Serine <=> Diphosphate + (L-Seryl)adenylate
